MARK1 (Homo sapiens): relations recorded in Comparative Toxicogenomics Database
This database curates links between chemicals and genes. Its gene-to-gene pairs are inferred by rule, often only because both genes are linked to the same chemical, so the cited papers may not show a direct effect.

MARK1 changes the state of MAPT [PMID 7706316, 8163474, 8318230, 8858002, 8999860, 9062903 and 189 more].
MARK1 is affected by 5-aza-2'-deoxycytidine [PMID 16367923]; CGP 52608 [PMID 28238834]; FR900359 [PMID 37730182]; N(alpha)-methyl-L-tryptophan [PMID 31054353]; S-(1,2-dichlorovinyl)-L-cysteine [PMID 35811015]; arsenite(3-) [PMID 23974009]; atrazine [PMID 22378314]; bisphenol A [PMID 22576693, 31601247, 32156529]; cisplatin [PMID 27392435]; cyclosporin A [PMID 20106945]; dibutyl phthalate [PMID 30218697]; doxorubicin [PMID 29803840]; entinostat [PMID 27188386]; lipopolysaccharide [PMID 35811015]; methylmercury chloride [PMID 28001369]; nickel atom [PMID 14575637, 25583101]; phenylarsine oxide [PMID 10737602]; phorbol 13-acetate 12-myristate [PMID 30218697]; potassium chromate [PMID 22714537]; staurosporine [PMID 10737602]; sunitinib [PMID 31533062]; trichostatin A [PMID 14575637, 24935251]; valproic acid [PMID 23179753, 25979313, 28001369, 29154799].
MARK1 is in a complex with RORA.